EVA1A-AS (Homo sapiens): relations recorded in Comparative Toxicogenomics Database

EVA1A-AS is affected by birabresib [PMID 35486664].